# hsa-miR-6134

Organism: Homo sapiens
Source: miRTarBase
Content: experimentally tested microRNA to target interactions; genes are those of the organism named

Weak evidence from HITS-CLIP, PMID 19536157 (4):
- DNAJC11 (DnaJ heat shock protein family (Hsp40) member C11)
- CRTC1 (CREB regulated transcription coactivator 1)
- LYRM4 (LYR motif containing 4)
- SCAND3 (SCAN domain containing 3)

Weak evidence from HITS-CLIP, PMID 21572407 (1):
- SMIM19 (small integral membrane protein 19)

Weak evidence from HITS-CLIP, PMID 22927820 (1):
- SAR1B (secretion associated Ras related GTPase 1B)

Weak evidence from HITS-CLIP, PMID 23313552 (29):
TNFRSF13C CCDC77 CCNB1 SPINDOC GAPVD1 TERF2 SLC25A32 LLGL1 CNNM3 PARP2 ORC6 DENR SLC27A1 FBXO45 MTA1 MED28 C1orf174 SCNM1 HAVCR1 LRTOMT GEMIN4 KLHL30 RETREG2 COX6B1 KRT80
SCAMP3 TBC1D19 DARS2 RAB4A

Weak evidence from HITS-CLIP, PMID 23706177 (3):
- CEP57L1 (centrosomal protein 57 like 1)
- MACC1 (MET transcriptional regulator MACC1)
- ZDBF2 (zinc finger DBF-type containing 2)

Weak evidence from HITS-CLIP, PMID 23824327 (18):
WIPF2, RPL28, TMEM59, CRCP, TRAPPC2, MAK, ZNF500, ZDHHC20, MOSMO, CNBP, DESI1, PLCE1, ABI2, PAPPA-AS1, TRIM65, PTPN3, TMTC1, CHMP1B

Weak evidence from HITS-CLIP, PMID 24906430 (1):
- NOP14 (NOP14 nucleolar protein)

Weak evidence from HITS-CLIP, PMID 27418678 (7):
- FXYD6 (FXYD domain containing ion transport regulator 6)
- MAPKAPK5 (MAPK activated protein kinase 5)
- NRIP3 (nuclear receptor interacting protein 3)
- PNPLA3 (patatin like domain 3, 1-acylglycerol-3-phosphate O-acyltransferase)
- PORCN (porcupine O-acyltransferase)
- RAB21 (RAB21, member RAS oncogene family)
- RAB9A (RAB9A, member RAS oncogene family)

Weak evidence from PAR-CLIP, PMID 20371350 (10):
AP5Z1, ARID1A, CELSR2, LIN7C, LLPH, NKAP, OTUD7B, SLC35E2A, SSPN, TRAF6

Weak evidence from PAR-CLIP, PMID 21572407 (8):
NCR3LG1, AKIRIN1, GGCX, NCBP3, MRPL58, ZBTB8A, PMPCA, BMP3

Weak evidence from PAR-CLIP, PMID 22012620 (2):
GPR82 POLR2E

Weak evidence from PAR-CLIP, PMID 22100165 (2):
- HAX1 (HCLS1 associated protein X-1)
- IL17RA (interleukin 17 receptor A)

Weak evidence from PAR-CLIP, PMID 22291592 (1):
SLC13A4

Weak evidence from PAR-CLIP, PMID 23446348 (34):
- SLC30A5 (solute carrier family 30 member 5)
- ZNF431 (zinc finger protein 431)
- IGF1 (insulin like growth factor 1)
- TIGAR (TP53 induced glycolysis regulatory phosphatase)
- DFFA (DNA fragmentation factor subunit alpha)
- ZNF747 (zinc finger protein 747)
- PGPEP1 (pyroglutamyl-peptidase I)
- ZNF141 (zinc finger protein 141)
- MRPS16 (mitochondrial ribosomal protein S16)
- RDH11 (retinol dehydrogenase 11)
- OR7D2 (olfactory receptor family 7 subfamily D member 2)
- ACTG1 (actin gamma 1)
- ATXN3 (ataxin 3)
- OTUD6A (OTU deubiquitinase 6A)
- NPAP1 (nuclear pore associated protein 1)
- SPRING1 (SREBF pathway regulator in golgi 1)
- DIRAS2 (DIRAS family GTPase 2)
- FTO (FTO alpha-ketoglutarate dependent dioxygenase)
- HACD2 (3-hydroxyacyl-CoA dehydratase 2)
- ZNF100 (zinc finger protein 100)
- ZNF250 (zinc finger protein 250)
- KCNE3 (potassium voltage-gated channel subfamily E regulatory subunit 3)
- FAM161B (FAM161 centrosomal protein B)
- SPTBN2 (spectrin beta, non-erythrocytic 2)
- PROM2 (prominin 2)
- NIPAL3 (NIPA like domain containing 3)
- NFIB (nuclear factor I B)
- AGTPBP1 (ATP/GTP binding carboxypeptidase 1)
- BCL2L13 (BCL2 like 13)
- CSDC2 (cold shock domain containing C2)
- TMEM41B (transmembrane protein 41B)
- ZNF799 (zinc finger protein 799)
- ZNF860 (zinc finger protein 860)
- HOXB6 (homeobox B6)

Weak evidence from PAR-CLIP, PMID 23592263 (107):
ABCF1, ABHD2, ACADL, AEN, AKT3, ANKHD1-EIF4EBP3, AP1S3, ARIH2, ASB16, BRPF1, C3, CDCP1, CERS1, CES3, CFL2, CIAPIN1, CRISPLD2, CRTAP, CYP2C19, CYP4A11, CYP4A22, DDX6, EFNB1, EIF4EBP3, EPN1,
FBXL18, FNDC3B, FYRD1, GLG1, GM2A, GNS, GPX7, GRINA, GTF2F1, GXYLT2, HDGF, HDLBP, HIRIP3, IRX2-DT, KCNK6, KLHDC3, KMT2D, KRR1, LAX1, LNPK, MARVELD2, MCFD2, MIGA2, MPL, MPLKIP,
MSN, MTHFD2, MTMR10, MXRA7, NACC1, NLGN2, NOC2L, PABPC1L2A, PABPC1L2B, PARP11, PITPNM3, POLR2J3, PTBP2, RAB5B, RAP1GDS1, RECK, RFT1, RIMOC1, RNF185, RPRD2, RUBCN, SACK1G, SCO1, SDF4, SERBP1,
SHISA6, SIKE1, SKI, SLC5A6, SP2, SUMF2, TBC1D25, TEDDM1, TMEM239, TMEM50B, TMEM81, TOR1AIP2, TUBB2A, UBE2F, UNC119B, UPK3BL1, UST, VPS33A, VWA1, WIZ, WNT7B, XRCC3, ZFP69B, ZNF17, ZNF212,
ZNF28, ZNF451, ZNF473, ZNF584, ZNF587, ZNF611, ZNRF3

Weak evidence from PAR-CLIP, PMID 24398324 (5):
PLAGL2, LITAF, OVOL1, ACVR2B, S100A11

Weak evidence from PAR-CLIP, PMID 26701625 (71):
- ACBD5 (acyl-CoA binding domain containing 5)
- ADAMTSL1 (ADAMTS like 1)
- ADIRF (adipogenesis regulatory factor)
- AMBRA1 (autophagy and beclin 1 regulator 1)
- ANKRD52 (ankyrin repeat domain 52)
- ANXA6 (annexin A6)
- ARPP19 (cAMP regulated phosphoprotein 19)
- ATP8B2 (ATPase phospholipid transporting 8B2)
- CBS (cystathionine beta-synthase)
- CHD4 (chromodomain helicase DNA binding protein 4)
- CPSF7 (cleavage and polyadenylation specific factor 7)
- CRY2 (cryptochrome circadian regulator 2)
- CTXN1 (cortexin 1)
- DUSP4 (dual specificity phosphatase 4)
- ELL (elongation factor for RNA polymerase II)
- EPN2 (epsin 2)
- EVI5 (ecotropic viral integration site 5)
- FAT3 (FAT atypical cadherin 3)
- FGF19 (fibroblast growth factor 19)
- FGFR1 (fibroblast growth factor receptor 1)
- FOXK1 (forkhead box K1)
- GPS1 (G protein pathway suppressor 1)
- HIC2 (HIC ZBTB transcriptional repressor 2)
- HNRNPA0 (heterogeneous nuclear ribonucleoprotein A0)
- HP1BP3 (heterochromatin protein 1 binding protein 3)
- JUNB (JunB proto-oncogene, AP-1 transcription factor subunit)
- KIAA0513 (KIAA0513)
- KMT2A (lysine methyltransferase 2A)
- LDHA (lactate dehydrogenase A)
- LNX2 (ligand of numb-protein X 2)
- LUZP1 (leucine zipper protein 1)
- MAOB (monoamine oxidase B)
- MEF2D (myocyte enhancer factor 2D)
- MRO (maestro)
- MRPL44 (mitochondrial ribosomal protein L44)
- MSI2 (musashi RNA binding protein 2)
- NFIC (nuclear factor I C)
- NLE1 (notchless homolog 1)
- NPR1 (natriuretic peptide receptor 1)
- NR1H2 (nuclear receptor subfamily 1 group H member 2)
- NUGGC (nuclear GTPase, germinal center associated)
- NUP62 (nucleoporin 62)
- P4HB (prolyl 4-hydroxylase subunit beta)
- PAPOLG (poly(A) polymerase gamma)
- PDCL3 (phosducin like 3)
- PGBD4 (piggyBac transposable element derived 4)
- PHACTR4 (phosphatase and actin regulator 4)
- PHLDA3 (pleckstrin homology like domain family A member 3)
- PIGW (phosphatidylinositol glycan anchor biosynthesis class W)
- PISD (phosphatidylserine decarboxylase)
- PLD3 (phospholipase D family member 3)
- PLEKHB2 (pleckstrin homology domain containing B2)
- PLEKHM1 (pleckstrin homology and RUN domain containing M1)
- PLXNA1 (plexin A1)
- PPP2R1A (protein phosphatase 2 scaffold subunit Aalpha)
- PRR27 (proline rich 27)
- PSAP (prosaposin)
- PTPN1 (protein tyrosine phosphatase non-receptor type 1)
- PTPN6 (protein tyrosine phosphatase non-receptor type 6)
- SCAMP4 (secretory carrier membrane protein 4)
- SETDB1 (SET domain bifurcated histone lysine methyltransferase 1)
- SLC36A2 (solute carrier family 36 member 2)
- SLC9A7 (solute carrier family 9 member A7)
- STK35 (serine/threonine kinase 35)
- SUPT4H1 (SPT4 homolog, DSIF elongation factor subunit)
- TFAP4 (transcription factor AP-4)
- TUBB (tubulin beta class I)
- WBP2 (WW domain binding protein 2)
- ZFP36 (ZFP36 zinc finger CCCH-type)
- ZMIZ2 (zinc finger MIZ-type containing 2)
- ZNF251 (zinc finger protein 251)

Weak evidence from PAR-CLIP, PMID 27292025 (56):
- LRRD1 (leucine rich repeats and death domain containing 1)
- FBXO48 (F-box protein 48)
- OPRK1 (opioid receptor kappa 1)
- PPP1R12B (protein phosphatase 1 regulatory subunit 12B)
- TACO1 (translational activator of cytochrome c oxidase I)
- TAT (tyrosine aminotransferase)
- TGS1 (trimethylguanosine synthase 1)
- LYZ (lysozyme)
- MAN1C1 (mannosidase alpha class 1C member 1)
- CEP97 (centrosomal protein 97)
- PRPS1 (phosphoribosyl pyrophosphate synthetase 1)
- HACE1 (HECT domain and ankyrin repeat containing E3 ubiquitin protein ligase 1)
- TGIF1 (TGFB induced factor homeobox 1)
- ZNF329 (zinc finger protein 329)
- ATP5F1D (ATP synthase F1 subunit delta)
- HSD17B13 (hydroxysteroid 17-beta dehydrogenase 13)
- CLN8 (CLN8 transmembrane ER and ERGIC protein)
- RHOF (ras homolog family member F, filopodia associated)
- DYNC1LI2 (dynein cytoplasmic 1 light intermediate chain 2)
- NFAT5 (nuclear factor of activated T cells 5)
- RC3H1 (ring finger and CCCH-type domains 1)
- NUDT19 (nudix hydrolase 19)
- QTRT2 (queuine tRNA-ribosyltransferase accessory subunit 2)
- KCNE4 (potassium voltage-gated channel subfamily E regulatory subunit 4)
- ATP1B4 (ATPase Na+/K+ transporting family member beta 4)
- DNAL1 (dynein axonemal light chain 1)
- PKNOX1 (PBX/knotted 1 homeobox 1)
- GARIN1A (golgi associated RAB2 interactor 1A)
- ESCO2 (establishment of sister chromatid cohesion N-acetyltransferase 2)
- HARBI1 (harbinger transposase derived 1)
- LAT2 (linker for activation of T cells family member 2)
- BMPR1A (bone morphogenetic protein receptor type 1A)
- GABARAP (GABA type A receptor-associated protein)
- FDXACB1 (ferredoxin-fold anticodon binding domain containing 1)
- GDPGP1 (GDP-D-glucose phosphorylase 1)
- GIPC1 (GIPC PDZ domain containing family member 1)
- TANK (TRAF family member associated NFKB activator)
- MDM2 (MDM2 proto-oncogene)
- SNTB2 (syntrophin beta 2)
- ZDHHC24 (zDHHC palmitoyltransferase 24)
- SLC25A16 (solute carrier family 25 member 16)
- GLP2R (glucagon like peptide 2 receptor)
- RBSN (rabenosyn, RAB effector)
- ABCF3 (ATP binding cassette subfamily F member 3)
- ACOX1 (acyl-CoA oxidase 1)
- FUT1 (fucosyltransferase 1 (H blood group))
- HSD17B12 (hydroxysteroid 17-beta dehydrogenase 12)
- TXNL4B (thioredoxin like 4B)
- CYTH2 (cytohesin 2)
- PLEKHG3 (pleckstrin homology and RhoGEF domain containing G3)
- RNF40 (ring finger protein 40)
- ATP5F1A (ATP synthase F1 subunit alpha)
- NEURL4 (neuralized E3 ubiquitin protein ligase 4)
- SLC41A2 (solute carrier family 41 member 2)
- SPTLC3 (serine palmitoyltransferase long chain base subunit 3)
- IMP4 (IMP U3 small nucleolar ribonucleoprotein 4)
